Pathway figure: Highways and Detours in the Realm of Photodynamic Therapy
Paper: Highways and Detours in the Realm of Photodynamic Therapy. David Kessel, et al. Int J Mol Sci. 2024 Mar;25(6). PMC10970449, F1

Caption: Heme biosynthetic pathway
